Pathway: glycogen biosynthesis
Organism: Opitutus terrae (strain DSM 11246 / JCM 15787 / PB90-1)

Class: Glycan biosynthesis

Member: Glycogen synthase, gene glgA (Oter_2664), UniProt B1ZUX5, EC 2.4.1.21
  [(1->4)-alpha-D-glucosyl](n) + ADP-alpha-D-glucose = [(1->4)-alpha-D-glucosyl](n+1) + ADP + H(+) [RHEA:18189]
  Evidence for the pathway: by sequence model
